Organism: Psychromonadaceae/Aeromonadales
Source: RegPrecise 3
Regulator type: Transcription factor
Regulation mode: repressor
Genomes: Psychromonas sp. CNPT3 (4 genes); Aeromonas hydrophila subsp. hydrophila ATCC 7966 (10 genes)
Most common sites: ACAATAAAATGAAAG, AAAACAAAACGAAAG, AAAAGGAAATGAAAG, CTTTCATTTCCTTTT, CTTTCGTTTTGTTTT, CTTTCATTTTATTGT

Regulated gene orthologs, most conserved first:
- agaR (N-acetylgalactosamine-6-phosphate deacetylase (EC 3.5.1.25)): 2 of 2 genomes (PCNPT3_13671, AHA_0813)
- agaV (PTS system, N-acetylgalactosamine-specific IIB component (EC 2.7.1.69)): 2 of 2 genomes (PCNPT3_13666, AHA_0810)
- agaW (PTS system, N-acetylgalactosamine-specific IIC component (EC 2.7.1.69)): 2 of 2 genomes (PCNPT3_13661, AHA_0809)
- agaE (PTS system, N-acetylgalactosamine-specific IID component (EC 2.7.1.69)): 2 of 2 genomes (PCNPT3_13656, AHA_0808)
- agaZ (Tagatose-6-phosphate kinase (EC 2.7.1.144)): 1 of 2 genomes (AHA_0812)
- agaS (Galactosamine-6-phosphate isomerase (EC 5.3.1.-)): 1 of 2 genomes (AHA_0811)
- agaF (PTS system, N-acetylgalactosamine- and galactosamine-specific IIA component (EC 2.7.1.69)): 1 of 2 genomes (AHA_0807)
- agaA (N-acetylgalactosamine-6-phosphate deacetylase (EC 3.5.1.25)): 1 of 2 genomes (AHA_0806)
- agaY (Tagatose-1,6-bisphosphate aldolase (EC 4.1.2.-)): 1 of 2 genomes (AHA_0805)
- agaH (Predicted secreted ?-N-acetylgalactosaminidase (EC 3.2.1.49), GH36 family): 1 of 2 genomes (AHA_0804)

Regulog: AgaR - Psychromonadaceae/Aeromonadales
Biological process: N-acetylgalactosamine utilization
Effector: N-acetylgalactosamine-6-phosphate; Galactosamine-6-phosphate
Regulator family: DeoR
